LILRA4 (Homo sapiens): relations recorded in Comparative Toxicogenomics Database

LILRA4 is affected by N(alpha)-methyl-L-tryptophan [PMID 31054353]; benzo[a]pyrene [PMID 27901495]; diazinon [PMID 22964155]; fonofos [PMID 22847954]; nickel atom [PMID 24768652, 25583101]; parathion [PMID 22847954]; propanal [PMID 26079696]; rigosertib [PMID 22351695]; sodium arsenite [PMID 28589171]; terbufos [PMID 22847954]; valproic acid [PMID 29154799].